A human signalling or metabolic network element (an asterisk marks a variant)

[Definition]
(RABGEF1+RABEP1) -> RAB5 -> (PIK3C3+PIK3R4) -> PI3P -> EEA1

[Steps]
1. (RABGEF1+RABEP1) activates RAB5 (RAB5A, RAB5B, RAB5C).
2. RAB5 activates (PIK3C3+PIK3R4).
3. (PIK3C3+PIK3R4) leads to PI3P (1-Phosphatidyl-1D-myo-inositol 3-phosphate).
4. PI3P activates EEA1.

[Metabolites]
1-Phosphatidyl-1D-myo-inositol 3-phosphate (C04549)

[Genes]
RABGEF1; RAB guanine nucleotide exchange factor 1 (GeneID 27342)
RABEP1; rabaptin, RAB GTPase binding effector protein 1 (GeneID 9135)
RAB5A; RAB5A, member RAS oncogene family (GeneID 5868)
RAB5B; RAB5B, member RAS oncogene family (GeneID 5869)
RAB5C; RAB5C, member RAS oncogene family (GeneID 5878)
PIK3C3; phosphatidylinositol 3-kinase catalytic subunit type 3 (GeneID 5289)
PIK3R4; phosphoinositide-3-kinase regulatory subunit 4 (GeneID 30849)
EEA1; early endosome antigen 1 (GeneID 8411)

This network is Early endosomal fusion.
KEGG network element N01302, Homo sapiens
Type: Reference

[Network maps]
Salmonella (nt06181)

[Pathways]
Phagosome (hsa04145)

[References]
Woodman PG. Biogenesis of the sorting endosome: the role of Rab5. Traffic 1:695-701 (2000) doi:10.1034/j.1600-0854.2000.010902.x
Grosshans BL et al. Rabs and their effectors: achieving specificity in membrane traffic. Proc Natl Acad Sci U S A 103:11821-7 (2006) doi:10.1073/pnas.0601617103
